RHEA:19185: 2-hydroxyglutarate synthase

Enzyme classification: EC 2.3.3.11, 2-hydroxyglutarate synthase
Equation: propanoyl-CoA + glyoxylate + H2O = 2-hydroxyglutarate + CoA + H(+)
Left side:
- propanoyl-CoA [propionyl-CoA(4−)]: CHEBI:57392; formula C24H36N7O17P3S, charge -4; SMILES CCC(=O)SCCNC(=O)CCNC(=O)[C@H](O)C(C)(C)COP(=O)([O-])OP(=O)([O-])OC[C@H]1O[C@@H](n2cnc3c(N)ncnc32)[C@H](O)[C@@H]1OP(=O)([O-])[O-]
- glyoxylate: CHEBI:36655; formula C2HO3, charge -1; SMILES O=CC(=O)[O-]
- H2O [water]: CHEBI:15377; formula H2O, charge 0; SMILES O
Right side:
- 2-hydroxyglutarate [2-hydroxyglutarate(2−)]: CHEBI:11596; formula C5H6O5, charge -2; SMILES O=C([O-])CCC(O)C(=O)[O-]
- CoA [coenzyme A(4−)]: CHEBI:57287; formula C21H32N7O16P3S, charge -4; SMILES CC(C)(COP(=O)([O-])OP(=O)([O-])OC[C@H]1O[C@@H](n2cnc3c(N)ncnc32)[C@H](O)[C@@H]1OP(=O)([O-])[O-])[C@@H](O)C(=O)NCCC(=O)NCCS
- H(+) [hydron]: CHEBI:15378; formula H, charge 1; SMILES [H+]
Reaction SMILES (left to right): CCC(=O)SCCNC(=O)CCNC(=O)[C@H](O)C(C)(C)COP(=O)([O-])OP(=O)([O-])OC[C@H]1O[C@@H](N2C=NC3=C2N=CN=C3N)[C@H](O)[C@@H]1OP(=O)([O-])[O-].[H]C(=O)C(=O)[O-].[H]O[H]>>O=C([O-])CCC(O)C(=O)[O-].CC(C)(COP(=O)([O-])OP(=O)([O-])OC[C@H]1O[C@@H](N2C=NC3=C2N=CN=C3N)[C@H](O)[C@@H]1OP(=O)([O-])[O-])[C@@H](O)C(=O)NCCC(=O)NCCS.[H+]
Status: approved, chemically balanced.
Gene Ontology function: GO:0019142 2-hydroxyglutarate synthase activity
Cross-references: EcoCyc HYDGLUTSYN-RXN; MetaCyc HYDGLUTSYN-RXN; KEGG R00932

Literature: PMID:14491016
